Enzyme: N-acylhexosamine oxidase
EC 1.1.3.29
Class: Oxidoreductases > Acting on the CH-OH group of donors > With oxygen as acceptor
Systematic name: N-acyl-D-hexosamine:oxygen 1-oxidoreductase
Also called: N-acyl-D-hexosamine oxidase; N-acyl-beta-D-hexosamine:oxygen 1-oxidoreductase

Reaction:
* (1) N-acetyl-D-glucosamine + O2 + H2O = N-acetyl-D-glucosaminate + H2O2 (overall reaction)
* (1a) N-acetyl-D-glucosamine + O2 = N-acetyl-D-glucosamino-1,5-lactone + H2O2
* (1b) N-acetyl-D-glucosamino-1,5-lactone + H2O = N-acetyl-D-glucosaminate (spontaneous)
* (2) N-acetyl-D-galactosamine + O2 + H2O = N-acetyl-D-galacotsaminate + H2O2 (overall reaction)
* (2a) N-acetyl-D-galactosamine + O2 = N-acetyl-D-galactosamino-1,5-lactone + H2O2
* (2b) N-acetyl-D-galactosamino-1,5-lactone + H2O = N-acetyl-D-galactosaminate (spontaneous)

Reactions in KEGG:
* N-Acetyl-D-glucosamine + Oxygen + H2O <=> N-Acetyl-D-glucosaminate + Hydrogen peroxide (R01203)
* N-Acetyl-D-glucosamine + Oxygen <=> N-Acetyl-D-glucosamino-1,5-lactone + Hydrogen peroxide (R12973)
* N-Acetyl-D-glucosamino-1,5-lactone + H2O <=> N-Acetyl-D-glucosaminate (R12974)
* N-Acetyl-D-galactosamine + Oxygen + H2O <=> N-acetyl-D-galactosaminate + Hydrogen peroxide (R12975)
* N-Acetyl-D-galactosamine + Oxygen <=> N-Acetyl-D-galactosamino-1,5-lactone + Hydrogen peroxide (R12976)
* N-Acetyl-D-galactosamino-1,5-lactone + H2O <=> N-acetyl-D-galactosaminate (R12977)

Substrates:
* N-acetyl-D-glucosamine; O2; H2O; N-acetyl-D-glucosamino-1,5-lactone; N-acetyl-D-galactosamine; N-acetyl-D-galactosamino-1,5-lactone

Products:
* N-acetyl-D-glucosaminate; H2O2; N-acetyl-D-glucosamino-1,5-lactone; N-acetyl-D-galacotsaminate; N-acetyl-D-galactosamino-1,5-lactone; N-acetyl-D-galactosaminate

Comment:
* The enzyme, found in bacteria, also acts more slowly on N-acetyl-D-mannosamine.

Orthologs:
* N-acylhexosamine oxidase (K26080)

History:
* EC 1.1.3.29 created 1992, modified 2022

References:
* Horiuchi T. Purification and properties of N-acyl-D-hexosamine oxidase from Pseudomonas sp. 15-1. Agric Biol Chem 53:361-368 (1989)
* Rembeza E et al. Discovery of Two Novel Oxidases Using a High-Throughput Activity Screen. Chembiochem 23:e202100510 (2022) PMID:34709726
